PHACTR3: innate immunity interactions
Curated in InnateDB. Organism: Homo sapiens.

LYL1 interacts with PHACTR3 (physical association; PHACTR3 dna). chromatin immunoprecipitation array, lymphocyte, chronic myeloid leukemia cell line, PMID 18160048